L-threonine biosynthesis in Clostridium beijerinckii (strain ATCC 51743 / NCIMB 8052) (Clostridium acetobutylicum)

Class: Amino-acid biosynthesis

Sub-pathway: L-threonine from L-aspartate
Step 4 of 5: Homoserine kinase, gene thrB (Cbei_1294), UniProt A6LSZ4, EC 2.7.1.39
  L-homoserine + ATP = O-phospho-L-homoserine + ADP + H(+) [RHEA:13985]
  Location: Cytoplasm
  Evidence for the pathway: by sequence model
